Curated chemical-gene interactions, Comparative Toxicogenomics Database
Organism: Homo sapiens

The compound results in decreased expression of mRNA:
- MT-CO2 (PMID 16940060)
- IL24 (PMID 32816093)

The compound binds to protein:
- ALB (PMID 15814459)

The compound results in increased expression of mRNA:
- SLPI (PMID 32816093)

Interactions in context:
- Tenofovir promotes the reaction [the compound results in decreased expression of COX2 mRNA] (PMID 16940060)
- HFE gene SNP affects the susceptibility to [the compound co-treated with Stavudine] (PMID 16847405)
- SLC29A3 protein affects the transport of the compound (PMID 19164483)

Compound: Didanosine (MeSH D016049)
